L-proline biosynthesis in Brucella canis (strain ATCC 23365 / NCTC 10854 / RM-666)

Class: Amino-acid biosynthesis

Sub-pathway: L-glutamate 5-semialdehyde from L-glutamate
Step 1 of 2: Glutamate 5-kinase, gene proB (BCAN_A1882), UniProt A9M881, EC 2.7.2.11
  L-glutamate + ATP = L-glutamyl 5-phosphate + ADP [RHEA:14877]
  Location: Cytoplasm
  Evidence for the pathway: by sequence model
Step 2 of 2: Gamma-glutamyl phosphate reductase, gene proA (BCAN_A1881), UniProt A9M880, EC 1.2.1.41
  L-glutamate 5-semialdehyde + phosphate + NADP(+) = L-glutamyl 5-phosphate + NADPH + H(+) [RHEA:19541]
  Location: Cytoplasm
  Evidence for the pathway: by sequence model
